HMA (cpd11484) in ModelSEED biochemistry

formula C25H47N2O9PRS, charge -1, mass 583.0; SMILES *[NH2+][C@@H](COP(=O)([O-])OCC(C)(C)[C@@H](O)C(=O)NCCC(=O)NCCSC(=O)C[C@H](O)CCCCCCCCCCC)C(*)=O

Synonyms: (3R)-3-Hydroxytetradecanoyl-[acyl-carrier protein]; (R)-3-Hydroxytetradecanoyl-[acyl-carrier protein]; O-(S-3R-hydroxymyristoylpantetheine-4'-phosphoryl)-L-serine(1-) residue; O-(S-3R-hydroxytetradecanoylpantetheine-4'-phosphoryl)-L-serine residue; O-(S-3R-hydroxytetradecanoylpantetheine-4'-phosphoryl)-L-serine(1-) residue; R-3-hydroxy-myristoyl-ACP; R-3-hydroxymyristoyl-ACPs; a (3R)-3-hydroxymyristoyl-[acp]

KEGG C04688; MetaCyc R-3-hydroxymyristoyl-ACPs; ChEBI 78474; BiGG 3hmrsACP

Formed in:
- UDP-2,3-bis(3-hydroxytetradecanoyl)glucosamine + ACP <=> UDP-3-O-(beta-hydroxymyristoyl)-D-glucosamine + HMA (rxn06723, EC 2.3.1.191)
- NADPH + Dodecanoyl-ACP + Malonyl-acyl-carrierprotein- <=> NADP + CO2 + HMA + ACP (rxn10100)
Consumed in:
- HMA <=> H2O + (2E)-Tetradecenoyl-[acp] (rxn05335, EC 2.3.1.85, 2.3.1.86)
- NADP + HMA <=> NADPH + 3-oxotetradecanoyl-acp (rxn05342, EC 1.1.1.100, 2.3.1.85)
- UDP-N-acetylglucosamine + H+ + HMA <=> UDP-3-O-(beta-hydroxymyristoyl)-N-acetylglucosamine + ACP (rxn06729, EC 2.3.1.129)
- HMA <=> H2O + (2E)-Tetradecenoyl-CoA (rxn12310)
- 0.56 D-3-Hydroxydodecanoyl-[acp] + 0.44 HMA <=> 3-hydroxyacyl-acp (rxn12330)
- CoA + H+ + HMA <=> ACP + (R)-3-hydroxytetradecanoyl-coa (rxn12755)
- HMA <=> H2O + Tetradecenoyl-ACP (rxn13846)
- HMA + UDP-3-O-[(3R)-3-hydroxydodecanoyl]-alpha-D-glucosamine <=> ACP + UDP-2-N-[(3R)-3-hydroxytetradecanoyl]-3-O-[(3R)-3-hydroxydodecanoyl]-alpha-D-glucosamine (rxn57964)